RHEA:33047: (+)-camphor 6-endo-hydroxylase

Enzyme classification: EC 1.14.15.10, (+)-camphor 6-endo-hydroxylase
Equation: 2 reduced [2Fe-2S]-[putidaredoxin] + (1R,4R)-camphor + O2 + 2 H(+) = (+)-6-endo-hydroxycamphor + 2 oxidized [2Fe-2S]-[putidaredoxin] + H2O
Left side:
- 2 x reduced [2Fe-2S]-[putidaredoxin]: GENERIC:14158; reactive part [2Fe-2S](1+) (CHEBI:33738)
- 2 x H(+) [hydron]: CHEBI:15378; formula H, charge 1; SMILES [H+]
- (1R,4R)-camphor [(R)-camphor]: CHEBI:15396; formula C10H16O, charge 0; SMILES CC1(C)[C@@H]2CC[C@@]1(C)C(=O)C2
- O2 [dioxygen]: CHEBI:15379; formula O2, charge 0; SMILES O=O
Right side:
- (+)-6-endo-hydroxycamphor: CHEBI:64787; formula C10H16O2, charge 0; SMILES CC1(C)[C@H]2CC(=O)[C@]1(C)[C@H](O)C2
- H2O [water]: CHEBI:15377; formula H2O, charge 0; SMILES O
- 2 x oxidized [2Fe-2S]-[putidaredoxin]: GENERIC:14157; reactive part [2Fe-2S](2+) (CHEBI:33737)
Reaction SMILES (left to right): S1[Fe]S[Fe+]1.S1[Fe]S[Fe+]1.CC1(C)[C@@H]2CC[C@@]1(C)C(=O)C2.O=O.[H+].[H+]>>CC1(C)[C@H]2CC(=O)[C@]1(C)[C@H](O)C2.S1[Fe+]S[Fe+]1.S1[Fe+]S[Fe+]1.[H]O[H]
Status: approved, chemically balanced.
Cross-references: MetaCyc RXN-13325; KEGG R10047

Literature: PMID:12172608
